Regulon: AcrR regulon
Species: Serratia proteamaculans 568
Database: RegPrecise 3
Biological process: Multidrug resistance
Effector: Rhodamine 6G; Ethidium bromide; Proflavin
Regulator family: TetR
Regulator locus tag: Spro_1128
Regulog: AcrR - Enterobacteriales
Regulator type: Transcription factor
Regulation mode: repressor
Size: 3 genes in 2 operons
Method: comparative genomics reconstruction; positions are relative to the first gene's start codon

Regulated operons:
- acrA-acrB. Site: TACATACATTCGCGTATGTATGTA at -114 (score 7.7). Genes: acrA (Spro_1127): acriflavine resistance protein A; acrB (Spro_1126): acriflavin resistance protein B.
- acrR. Site: TACATACATACGCGAATGTATGTA at -52 (score 7.3). Genes: acrR (Spro_1128): acrAB operon repressor.
